Organism: Mus musculus
Source: miRTarBase
Content: experimentally tested microRNA to target interactions; genes are those of the organism named

Weak evidence from HITS-CLIP聽, PMID 24038734 (1):
Hmox1

microRNA: hsa-miR-6879-5p
